ModelSEED biochemistry: compounds

N-carbamoyl-D-methionine (cpd37683): formula C6H11N2O3S, charge -1; SMILES CSCC[C@@H](NC(N)=O)C(=O)[O-]; InChIKey DEWDMTSMCKXBNP-SCSAIBSYSA-M; synonyms (2R)-2-(carbamoylamino)-4-(methylsulfanyl)butanoate; N-carbamoyl-D-methionine(1-); ChEBI 137152; reaction: H2O + D-5-(2'-methylthioethyl)-hydantoin <=> H+ + N-carbamoyl-D-methionine (rxn53469)
16(S)-hydroxy-(5Z,8Z,11Z,14Z)-eicosatetraenoate (cpd37684): formula C20H31O3, charge -1; SMILES CCCC[C@H](O)/C=C\C/C=C\C/C=C\C/C=C\CCCC(=O)[O-]; InChIKey JEKNPVYFNMZRJG-IFOZKBMWSA-M; synonyms (16S)-hydroxyarachidonate; (5Z,8Z,11Z,14Z,16S)-16-hydroxyeicosa-5,8,11,14-tetraenoate; (5Z,8Z,11Z,14Z,16S)-16-hydroxyicosa-5,8,11,14-tetraenoate; 16(S)-HETE; 16(S)-hydroxy-(5Z,8Z,11Z,14Z)-icosatetraenoate; MetaCyc CPD-24575; ChEBI 137167; reaction: O2 + Arachidonate + reduced [NADPH--hemoprotein reductase] <=> H2O + H+ + 16(S)-hydroxy-(5Z,8Z,11Z,14Z)-eicosatetraenoate + oxidized [NADPH--hemoprotein reductase] (rxn53472)
2-glyceryl-prostaglandin E2 (cpd37685): formula C23H38O7, charge 0; SMILES CCCCC[C@H](O)/C=C/[C@H]1[C@H](O)CC(=O)[C@@H]1C/C=C\CCCC(=O)OC(CO)CO; InChIKey HJWDPZIOTMUWRW-CXZSOYKBSA-N; synonyms 1,3-dihydroxypropan-2-yl (5Z,11alpha,13E,15S)-11,15-dihydroxy-9-oxoprosta-5,13-dien-1-oate; 2-glyceryl-PGE2; 9-oxo-11R,15S-dihydroxy-5Z,13E-prostadienoic acid 2-glyceryl ester; PGE2-EA; PGE2-glycerol ester; prostaglandin E2 2-glyceryl ester; MetaCyc CPD-25820; ChEBI 137172; reaction: 2-glyceryl-prostaglandin H2 => 2-glyceryl-prostaglandin E2 (rxn53474)
UDP-2,3-diacyl-alpha-D-glucosamine (cpd37686): formula C17H21N3O18P2R2, charge -2; SMILES *C(=O)N[C@H]1[C@@H](OP(=O)([O-])OP(=O)([O-])OC[C@H]2O[C@@H](n3ccc(=O)[nH]c3=O)[C@H](O)[C@@H]2O)O[C@H](CO)[C@@H](O)[C@@H]1OC(*)=O; ChEBI 137179; reaction: H2O + UDP-2,3-diacyl-alpha-D-glucosamine <=> 2 H+ + UMP + 2,3-diacyl-alpha-D-glucosaminyl 1-phosphate (rxn53475)
2,3-diacyl-alpha-D-glucosaminyl 1-phosphate (cpd37687): formula C8H10NO10PR2, charge -2; SMILES *C(=O)N[C@H]1[C@@H](OP(=O)([O-])[O-])O[C@H](CO)[C@@H](O)[C@@H]1OC(*)=O; ChEBI 137180; reaction: H2O + UDP-2,3-diacyl-alpha-D-glucosamine <=> 2 H+ + UMP + 2,3-diacyl-alpha-D-glucosaminyl 1-phosphate (rxn53475)
N(4)-{beta-D-GlcNAc-(1->2)-alpha-D-Man-(1->3)-[beta-D-GlcNAc-(1->2)-alpha-D-Man-(1->6)]-beta-D-Man-(1->4)-beta-D-GlcNAcl-(1->4)-[alpha-L-Fuc-(1->3)]-beta-D-GlcNAc}-Asn residue (cpd37688): formula C60H99N6O41R2, charge 1; SMILES *[NH2+][C@@H](CC(=O)N[C@@H]1O[C@H](CO)[C@@H](O[C@@H]2O[C@H](CO)[C@@H](O[C@@H]3O[C@H](CO[C@H]4O[C@H](CO)[C@@H](O)[C@H](O)[C@@H]4O[C@@H]4O[C@H](CO)[C@@H](O)[C@H](O)[C@H]4NC(C)=O)[C@@H](O)[C@H](O[C@H]4O[C@H](CO)[C@@H](O)[C@H](O)[C@@H]4O[C@@H]4O[C@H](CO)[C@@H](O)[C@H](O)[C@H]4NC(C)=O)[C@@H]3O)[C@H](O)[C@H]2NC(C)=O)[C@H](O[C@@H]2O[C@@H](C)[C@@H](O)[C@@H](O)[C@@H]2O)[C@H]1NC(C)=O)C(*)=O; synonyms N(4)-{beta-D-GlcNAc-(1->2)-alpha-D-Man-(1->3)-[beta-D-GlcNAc-(1->2)-alpha-D-Man-(1->6)]-beta-D-Man-(1->4)-beta-D-GlcNAc-(1->4)-[alpha-L-Fuc-(1->3)]-beta-D-GlcNAc}-Asn residue; ChEBI 137182
N(4)-{beta-D-GlcNAc-(1->2)-alpha-D-Man-(1->3)-[beta-D-GlcNAc-(1->2)-alpha-D-Man-(1->6)]-[beta-D-Xyl-(1->2)]-beta-D-Man-(1->4)-beta-D-GlcNAcl-(1->4)-beta-D-GlcNAc}-L-Asn residue (cpd37689): formula C59H97N6O41R2, charge 1; SMILES *[NH2+][C@@H](CC(=O)N[C@@H]1O[C@H](CO)[C@@H](O[C@@H]2O[C@H](CO)[C@@H](O[C@@H]3O[C@H](CO[C@H]4O[C@H](CO)[C@@H](O)[C@H](O)[C@@H]4O[C@@H]4O[C@H](CO)[C@@H](O)[C@H](O)[C@H]4NC(C)=O)[C@@H](O)[C@H](O[C@H]4O[C@H](CO)[C@@H](O)[C@H](O)[C@@H]4O[C@@H]4O[C@H](CO)[C@@H](O)[C@H](O)[C@H]4NC(C)=O)[C@@H]3O[C@@H]3OC[C@@H](O)[C@H](O)[C@H]3O)[C@H](O)[C@H]2NC(C)=O)[C@H](O)[C@H]1NC(C)=O)C(*)=O; ChEBI 137186
2-[15(S)-hydroperoxy-(5Z,8Z,11Z,13E)-eicosatetraenoyl]-glycerol (cpd37690): formula C23H38O6, charge 0; SMILES CCCCC[C@@H](/C=C/C=C\C/C=C\C/C=C\CCCC(=O)OC(CO)CO)OO; InChIKey WIOXBLSWBZHOHV-BPVVGZHASA-N; synonyms 1,3-dihydroxypropan-2-yl (5Z,8Z,11Z,13E,15S)-15-hydroperoxyicosa-5,8,11,13-tetraenoate; 1,3-dihydroxypropan-2-yl (5Z,8Z,11Z,13E,15S)-15-hydroperoxyicosatetraenoate; 15(S)-hydroperoxy-(5Z,8Z,11Z,13E)-icosatetraenoic acid 2-glyceryl ester; 2-[15(S)-hydroperoxy-(5Z,8Z,11Z,13E)-icosatetraenoyl]glycerol; 2-glyceryl  (5Z,8Z,11Z,13E,15S)-15-hydroperoxyicosatetraenoate; ChEBI 137187; reaction: O2 + 2-Arachidonoylglycerol => 2-[15(S)-hydroperoxy-(5Z,8Z,11Z,13E)-eicosatetraenoyl]-glycerol (rxn53476)
N(4)-{beta-D-GlcNAc-(1->2)-alpha-D-Man-(1->3)-[beta-D-GlcNAc-(1->2)-alpha-D-Man-(1->6)]-beta-D-Man-(1->4)-beta-D-GlcNAcl-(1->4)-[alpha-L-Fuc-(1->6)]-beta-D-GlcNAc}-L-asparagine residue (cpd37691): formula C60H99N6O41R2, charge 1; SMILES *[NH2+][C@@H](CC(=O)N[C@@H]1O[C@H](CO[C@@H]2O[C@@H](C)[C@@H](O)[C@@H](O)[C@@H]2O)[C@@H](O[C@@H]2O[C@H](CO)[C@@H](O[C@@H]3O[C@H](CO[C@H]4O[C@H](CO)[C@@H](O)[C@H](O)[C@@H]4O[C@@H]4O[C@H](CO)[C@@H](O)[C@H](O)[C@H]4NC(C)=O)[C@@H](O)[C@H](O[C@H]4O[C@H](CO)[C@@H](O)[C@H](O)[C@@H]4O[C@@H]4O[C@H](CO)[C@@H](O)[C@H](O)[C@H]4NC(C)=O)[C@@H]3O)[C@H](O)[C@H]2NC(C)=O)[C@H](O)[C@H]1NC(C)=O)C(*)=O; ChEBI 137207
(13S)-hydroxy-(14S,15S)-epoxy-(5Z,8Z,11Z)-eicosatrienoate (cpd37692): formula C20H31O4, charge -1; SMILES CCCCC[C@@H]1O[C@H]1[C@@H](O)/C=C\C/C=C\C/C=C\CCCC(=O)[O-]; InChIKey FMRVHRPEVIVXKX-SRWZPIOTSA-M; synonyms (5Z,8Z,11Z,13S)-13-hydroxy-13-[(2S,3S)-3-pentyloxiran-2-yl]trideca-5,8,11-trienoate; 13-H-14,15-EETA(1-); ChEBI 137320; reaction: 15(S)-HPETE <=> (13S)-hydroxy-(14S,15S)-epoxy-(5Z,8Z,11Z)-eicosatrienoate (rxn53492)
O-(alpha-D-mannosyl)-L-serine residue (cpd37693): formula C9H16NO7R2, charge 1; SMILES *[NH2+][C@@H](CO[C@H]1O[C@H](CO)[C@@H](O)[C@H](O)[C@@H]1O)C(*)=O; ChEBI 137321
O-(alpha-D-mannosyl)-L-threonine residue (cpd37694): formula C10H18NO7R2, charge 1; SMILES *[NH2+][C@H](C(*)=O)[C@@H](C)O[C@H]1O[C@H](CO)[C@@H](O)[C@H](O)[C@@H]1O; synonyms O2-(alpha-D-mannosyl)-L-threonyl-[protein]; MetaCyc Protein-alpha-D-mannosyl-L-Thr; ChEBI 137323
13-hydroxy-(14R,15S)-epoxy-(5Z,8Z,11Z)-eicosatrienoate (cpd37695): formula C20H31O4, charge -1; SMILES CCCCC[C@@H]1O[C@@H]1C(O)/C=C\C/C=C\C/C=C\CCCC(=O)[O-]; InChIKey FMRVHRPEVIVXKX-XHTADQAHSA-M; synonyms (5Z,8Z,11Z)-13-hydroxy-13-[(2R,3S)-3-pentyloxiran-2-yl]trideca-5,8,11-trienoate; ChEBI 137324; reaction: (15R)-HPETE <=> 13-hydroxy-(14R,15S)-epoxy-(5Z,8Z,11Z)-eicosatrienoate (rxn53493)
a hydroxy-epoxy-eicosatetraenoate (cpd37696): synonyms HEETA anion; HEETA(1-); epoxy(hydroxy)eicosatrienoate; epoxy(hydroxy)eicosatrienoates; epoxy(hydroxy)icosatrienoates; ChEBI 137328; reaction: a hydroperoxyeicosatetraenoate <=> a hydroxy-epoxy-eicosatetraenoate (rxn53921)
N-(dodecanoyl)-sphing-4-enine-1-phosphocholine (cpd37697): formula C35H71N2O6P, charge 0; SMILES CCCCCCCCCCCCC/C=C/[C@@H](O)[C@H](COP(=O)([O-])OCC[N+](C)(C)C)NC(=O)CCCCCCCCCCC; InChIKey HZCLJRFPXMKWHR-FEBLJDHQSA-N; synonyms (2S,3R,4E)-2-(dodecanoylamino)-3-hydroxyoctadec-4-en-1-yl 2-(trimethylazaniumyl)ethyl phosphate; N-lauroyl-D-erythro-sphingosylphosphoryl choline; SM(d18:1(4E)/12:0); SM(d18:1/12:0); sphingomyelin (d18:1(4E)/12:0); ChEBI 137334; reaction: N-(dodecanoyl)-sphing-4-enine-1-phosphocholine <=> Choline + N-dodecanoyl-sphing-4-enine-1,3-cyclic phosphate (rxn54904)
S-[1-(5-O-phospho-beta-D-ribofuranosyl)-5-(sulfanylcarbonyl)pyridinium-3-carbonyl]-L-cysteine residue (cpd37698): formula C15H16N2O10PR2S2, charge -1; SMILES *[NH2+][C@@H](CSC(=O)c1cc(C(=O)[S-])c[n+]([C@@H]2O[C@H](COP(=O)([O-])[O-])[C@@H](O)[C@H]2O)c1)C(*)=O; synonyms S-(PCTMNyl)-L-cysteine(2-) residue; ChEBI 137357
Ni(II)-pyridinium-3,5-bisthiocarboxylate mononucleotide (cpd37699): formula C12H10NNiO9PS2, charge -2; SMILES O=C1[S][Ni-]2[S]C(=O)c3c[n+]([C@@H]4O[C@H](COP(=O)([O-])[O-])[C@@H](O)[C@H]4O)cc1[c]32; InChIKey GIEIRHLCPQGQDJ-WFFMJNDQSA-M; synonyms Ni(2+)-pyridinium-3,5-bisthiocarboxylate mononucleotide(1-); ChEBI 137373; reaction: H+ + Ni(II)-pyridinium-3,5-bisthiocarboxylate mononucleotide <=> Ni2+ + P2TMN (rxn53764)
dTMP residue (cpd37700): formula C10H12N2O7PR2, charge -1; SMILES *O[C@H]1C[C@H](n2cc(C)c(=O)[nH]c2=O)O[C@@H]1COP(*)(=O)[O-]; synonyms dTMP(1-) residue; ChEBI 137386
4-O-methyl dTMP residue (cpd37701): formula C11H14N2O7PR2, charge -1; SMILES *O[C@H]1C[C@H](n2cc(C)c(OC)nc2=O)O[C@@H]1COP(*)(=O)[O-]; ChEBI 137387
19-hydroxy-leukotriene B4 (cpd37702): formula C20H31O5, charge -1; SMILES CC(O)CCC/C=C\C[C@@H](O)/C=C/C=C/C=C\[C@@H](O)CCCC(=O)[O-]; InChIKey XZKUIIFETKOPRD-VUKNTZOFSA-M; synonyms (5S,6Z,8E,10E,12R,14Z)-5,12,19-trihydroxyicosa-6,8,10,14-tetraenoate; (6Z,8E,10E,14Z )-(5S,12R)-5,12,19-trihydroxyeicosa-6,8,10,14-tetraenoate; 19-hydroxy-LTB4(1-); ChEBI 137390; reaction: O2 + Leukotriene B4 + reduced [NADPH--hemoprotein reductase] <=> H2O + H+ + 19-hydroxy-leukotriene B4 + oxidized [NADPH--hemoprotein reductase] (rxn53498)
18-hydroxy-leukotriene B4 (cpd37703): formula C20H31O5, charge -1; SMILES CCC(O)CC/C=C\C[C@@H](O)/C=C/C=C/C=C\[C@@H](O)CCCC(=O)[O-]; InChIKey SBXDKWTYHRBIPS-SYZIFMGCSA-M; synonyms (5S,6Z,8E,10E,12R,14Z)-5,12,18-trihydroxyicosa-6,8,10,14-tetraenoate; (6Z,8E,10E,14Z)-(5S,12R)-5,12,18-trihydroxyeicosa-6,8,10,14-tetraenoate; 18-hydroxy-LTB4(1-); ChEBI 137391; reaction: O2 + Leukotriene B4 + reduced [NADPH--hemoprotein reductase] <=> H2O + H+ + 18-hydroxy-leukotriene B4 + oxidized [NADPH--hemoprotein reductase] (rxn53499)
(13R)-S-cysteinyl-(14S)-hydroxy-(4Z,7Z,9E,11E,16Z,19Z)-docosahexaenoate (cpd37707): formula C25H36NO5S, charge -1; SMILES CC/C=C\C/C=C\C[C@H](O)[C@@H](/C=C/C=C/C=C\C/C=C\CCC(=O)[O-])SC[C@H]([NH3+])C(=O)[O-]; InChIKey GIIVKOKEBBFSDI-AIYHDIOKSA-M; synonyms (4Z,7Z,9E,11E,13R,14S,16Z,19Z)-13-cysteinyl-14-hydroxy-docosahex-4,7,9,11,16,19-enoate; (4Z,7Z,9E,11E,13R,14S,16Z,19Z)-13-{[(2R)-2-azaniumyl-2-carboxylatoethyl]sulfanyl}-14-hydroxydocosa-4,7,9,11,16,19-hexaenoate; MCTR3; MCTR3(1-); maresin conjugate in tissue regeneration 3; MetaCyc CPD-25492; ChEBI 137410; reaction: H2O + (13R)-S-cysteinylglycinyl-(14S)-hydroxy-(4Z,7Z,9E,11E,16Z,19Z)-docosahexaenoate <=> Glycine + (13R)-S-cysteinyl-(14S)-hydroxy-(4Z,7Z,9E,11E,16Z,19Z)-docosahexaenoate (rxn53523)
1-hexadecanoyl-2-(11Z,14Z,17Z-eicosatrienoyl)-sn-glycero-3-phosphocholine (cpd37708): formula C44H82NO8P, charge 0; SMILES CC/C=C\C/C=C\C/C=C\CCCCCCCCCC(=O)O[C@H](COC(=O)CCCCCCCCCCCCCCC)COP(=O)([O-])OCC[N+](C)(C)C; InChIKey FHYXYDNOQOCPNC-FNLFQJMVSA-N; synonyms (2R)-3-(hexadecanoyloxy)-2-{[(11Z,14Z,17Z)-icosa-11,14,17-trienoyl]oxy}propyl 2-(trimethylazaniumyl)ethyl phosphate; 1-hexadecanoyl-2-[(11Z,14Z,17Z)-eicosatrienoyl]-sn-glycero-3-phosphocholine; 1-palmitoyl-2-[(11Z,14Z,17Z)-eicosatrienoyl]-sn-glycero-3-phosphocholine; 1-palmitoyl-2-[(11Z,14Z,17Z)-icosatrienoyl]-sn-glycero-3-phosphocholine; PC(16:0/20:3); PC(16:0/20:3n-3); ChEBI 137411; reaction: Cholesterol + 1-hexadecanoyl-2-(11Z,14Z,17Z-eicosatrienoyl)-sn-glycero-3-phosphocholine <=> 1-Palmitoylglycerophosphocholine + (11Z,14Z,17Z-eicosatrienoyl)-cholesterol (rxn53517)
(11Z,14Z,17Z-eicosatrienoyl)-cholesterol (cpd37709): formula C47H78O2, charge 0; SMILES CC/C=C\C/C=C\C/C=C\CCCCCCCCCC(=O)O[C@H]1CC[C@@]2(C)C(=CC[C@H]3[C@@H]4CC[C@H]([C@H](C)CCCC(C)C)[C@@]4(C)CC[C@@H]32)C1; InChIKey ARRNWLFGLUXSFU-AWELCHRJSA-N; synonyms (11Z,14Z,17Z)-icosatrienoyl cholesterol; (3beta)-cholest-5-en-3-yl (11Z,14Z,17Z)-icosa-11,14,17-trienoate; CE(20:3(11Z,14Z,17Z)); ChEBI 137412; reaction: Cholesterol + 1-hexadecanoyl-2-(11Z,14Z,17Z-eicosatrienoyl)-sn-glycero-3-phosphocholine <=> 1-Palmitoylglycerophosphocholine + (11Z,14Z,17Z-eicosatrienoyl)-cholesterol (rxn53517)
(13R,14S)-dihydroxy-(4Z,7Z,9E,11E,16Z,19Z)-docosahexaenoate (cpd37710): formula C22H31O4, charge -1; SMILES CC/C=C\C/C=C\C[C@H](O)[C@H](O)/C=C/C=C/C=C\C/C=C\CCC(=O)[O-]; InChIKey ALWYOLKNLLFCAY-GYROAIJESA-M; synonyms (4Z,7Z,9E,11E,13R,14S,16Z,19Z)-13,14-dihydroxydocosa-4,7,9,11,16,19-hexaenoate; (4Z,7Z,9E,11E,13R,14S,16Z,19Z)-13,14-dihydroxydocosahexaenoate; 13(R),14(S)-diHDHA; 13(R),14(S)-diHDoHE; MaR2; MaR2(1-); maresin 2; maresin 2(1-); MetaCyc CPD-24693; ChEBI 137442; reaction: H2O + (13S,14S)-epoxy-(4Z,7Z,9E,11E,16Z,19Z)-docosahexaenoate <=> (13R,14S)-dihydroxy-(4Z,7Z,9E,11E,16Z,19Z)-docosahexaenoate (rxn53522)